MNXR147488: (+)-bornyl-diphosphate lyase (decyclizing)

Reaction: (2E)-geranyl diphosphate (MNXM100) + 3 H(+) (MNXM1) = (+)-bornyl diphosphate (MNXM734449)
Mass and charge balanced.
Compounds:
- (2E)-geranyl diphosphate (MNXM100; chebi:58057), C10H17O7P2, charge -3, SMILES CC(C)=CCC/C(C)=C/COP(=O)([O-])OP(=O)([O-])[O-]
- H(+) (MNXM1; mnx:PROTON), H, charge 1, SMILES [H+]
- (+)-bornyl diphosphate (MNXM734449; chebi:15395), C10H20O7P2, charge 0, SMILES CC1(C)[C@@H]2CC[C@@]1(C)[C@@H](OP(=O)(O)OP(=O)(O)O)C2
EC numbers: 5.5.1.22 ((-)-bornyl diphosphate synthase); 5.5.1.8 ((+)-bornyl diphosphate synthase)

The same reaction in each source database:
- KEGG R02007 ((+)-bornyl-diphosphate lyase (decyclizing)): (+)-Bornyl diphosphate <=> Geranyl diphosphate
- Rhea 18209: (2E)-geranyl diphosphate = (2S,4R)-bornyl diphosphate
- SABIO-RK 2044: (+)-Bornyl-diphosphate = Geranyl diphosphate
- ModelSEED rxn01469 ((+)-Bornyl-diphosphate lyase (decyclizing); (+)-bornyl diphosphate synthase; (+)-bornyl-diphosphate lyase (decyclizing); (+)-bornylpyrophosphate cyclase; (-)-bornyl diphosphate synthase; R02007; bornyl pyrophosphate synthase; bornyl pyrophosphate synthetase; geranyl-diphosphate cyclase (ambiguous)): (+)-Bornyl-diphosphate = Geranyldiphosphate
